L-aspartate semialdehyde sulfurtransferase
Rhea reaction RHEA:58412

Enzyme classification: EC 2.8.1.16, L-aspartate semialdehyde sulfurtransferase
Equation: L-aspartate 4-semialdehyde + reduced 2[4Fe-4S]-[ferredoxin] + hydrogen sulfide + 3 H(+) = oxidized 2[4Fe-4S]-[ferredoxin] + L-homocysteine + H2O
Left side:
- L-aspartate 4-semialdehyde [L-aspartic acid 4-semialdehyde zwitterion]: CHEBI:537519; formula C4H7NO3, charge 0; SMILES [NH3+][C@@H](CC=O)C(=O)[O-]
- reduced 2[4Fe-4S]-[ferredoxin]: GENERIC:10002; reactive part [4Fe-4S](1+) cluster (CHEBI:33723, position 1); reactive part [4Fe-4S](1+) cluster (CHEBI:33723, position 2)
- hydrogen sulfide [hydrosulfide]: CHEBI:29919; formula HS, charge -1; SMILES [SH-]
- 3 x H(+) [hydron]: CHEBI:15378; formula H, charge 1; SMILES [H+]
Right side:
- oxidized 2[4Fe-4S]-[ferredoxin]: GENERIC:10004; reactive part [4Fe-4S](2+) cluster (CHEBI:33722, position 1); reactive part [4Fe-4S](2+) cluster (CHEBI:33722, position 2)
- L-homocysteine [L-homocysteine zwitterion]: CHEBI:58199; formula C4H9NO2S, charge 0; SMILES [NH3+][C@@H](CCS)C(=O)[O-]
- H2O [water]: CHEBI:15377; formula H2O, charge 0; SMILES O
Reaction SMILES (left to right): [H]C(=O)C[C@H]([NH3+])C(=O)[O-].[SH]12[Fe]3[SH]4[Fe]1[SH]1[Fe]2[SH]3[Fe+]41.[SH]12[Fe]3[SH]4[Fe]1[SH]1[Fe]2[SH]3[Fe+]41.[H][S-].[H+].[H+].[H+]>>[SH]12[Fe]3[SH]4[Fe]1[SH]1[Fe+]2[SH]3[Fe+]41.[SH]12[Fe]3[SH]4[Fe]1[SH]1[Fe+]2[SH]3[Fe+]41.[NH3+][C@@H](CCS)C(=O)[O-].[H]O[H]
Status: approved, chemically balanced.
Cross-references: MetaCyc RXN-19380

Enzymes curated in Swiss-Prot (2 proteins, 2 organisms):
- Methanocaldococcus jannaschii (strain ATCC 43067 / DSM 2661 / JAL-1 / JCM 10045 / NBRC 100440) (Methanococcus jannaschii): MJ0100, L-aspartate semialdehyde sulfurtransferase (Q57564; by similarity)
- Methanosarcina acetivorans (strain ATCC 35395 / DSM 2834 / JCM 12185 / C2A): MA_1821, L-aspartate semialdehyde sulfurtransferase (Q8TPT4; curator inference; PMID:25938369)

Literature: PMID:25315403, PMID:25938369
